ErbB signaling pathway
Organism: Mus musculus. WikiPathways WP1261.
This pathway was inferred from Homo sapiens pathway WP673(r29836)] with a 96% conversion rate.
Classified as: multiple sclerosis; cancer; Alzheimer's disease; epidermal growth factor/neuregulin signaling pathway

The ErbB protein family or epidermal growth factor receptor (EGFR) family is a family of four structurally related receptor tyrosine kinases. Insufficient ErbB signaling in humans is associated with the development of neurodegenerative diseases, such as multiple sclerosis and Alzheimer's Disease. In mice loss of signaling by any member of the ErbB family results in embryonic lethality with defects in organs including the lungs, skin, heart and brain. Excessive ErbB signaling is associated with the development of a wide variety of types of solid tumor. ErbB-1 and ErbB-2 are found in many human cancers and their excessive signaling may be critical factors in the development and malignancy of these tumors.

The ErbB protein family consists of 4 members

    * ErbB-1, also named epidermal growth factor receptor (EGFR)
    * ErbB-2, also named HER2 in humans and neu in rodents
    * ErbB-3, also named HER3 and
    * ErbB-4, also named HER4

The four members of the ErbB protein family are capable of forming homodimers, heterodimers, and possibly higher order oligomers upon activation by a subset of potential growth factor ligands.

Steps of the pathway (the order is not curated; it follows the arrows of the diagram):
1. Egfr -> Plcg1
2. Egfr -> Cblc
3. Egfr -> Stat5a
4. Egfr -> Src
5. Egfr -> Grb2
6. Camk2a -> Cellular targets (dashed line)
7. Prkca -> Cellular targets (dashed line)
8. Cblc -> Receptor ubiquitylation (dashed line)
9. Receptor ubiquitylation -> Degradation (dashed line)
10. Stat5a -> DNA
11. Src -> Ptk2
12. Ptk2 -> Adhesion Migration (dashed line)
13. Grb2 -> Gab1
14. Gab1 -> Pik3r5
15. Akt3 -> Mtor
16. Akt3 -| Bad
17. Akt3 -| Gsk3b
18. Akt3 -| Cdkn1b
19. Akt3 -| Cdkn1a
20. Mtor -> P70S6K
21. Mtor -| Eif4ebp1
22. P70S6K -> Protein synthesis (dashed line)
23. Eif4ebp1 -> Protein synthesis (dashed line)
24. Bad -> Cell survival (dashed line)
25. Gsk3b -> Metabolism (dashed line)
26. Egfr -> Crk
27. Egfr -> Nck1 (dashed line)
28. Egfr -> Shc2
29. Crk -> Abl1
30. Nck1 -> Pak4
31. Pak4 -> Map2k7 (dashed line)
32. Map2k7 -> Mapk8
33. Mapk8 -> (Jun, Elk1)
34. (Jun, Elk1) -> DNA
35. Shc2 -> Grb2
36. Grb2 -> Sos1
37. Sos1 -> Hras1
38. Hras1 -> Araf
39. Araf -> Map2k1
40. Map2k1 -> Mapk1
41. Mapk1 -> (Elk1, Myc)
42. (Elk1, Myc) -> DNA
43. Tgfa -> Egfr
44. Erbb2 -> Shc2
45. Erbb2 -> Grb2
46. Hbegf -> Egfr
47. Hbegf -> Erbb4
48. Erbb4 -> Stat5a
49. Erbb4 -> Pik3r5
50. Activation by ErbB2 overexpression (cancers) -> Erbb2 (dashed line)
51. Erbb3 -> No signaling (dashed line)
52. Nrg1 -> Erbb3
53. Erbb3 -> Pik3r5
54. LOC100042150 (Nrg2) -> Erbb4
55. Erbb4 -> Shc2
56. Erbb4 -> Grb2
57. Nrg4 -> Erbb4

Also drawn, without a connecting line: Egf; Areg; Btc; Ereg

Gene products (46): Shc2, Gsk3b, Nrg4, Pik3r5, Erbb4, Akt3, Plcg1, Btc, Mapk8, Erbb3, Nrg1, Egfr, Erbb2, Araf, Bad, Areg, Gab1, Elk1, Tgfa, Sos1, Src, Grb2, Nrg3, Ereg, Myc, Stat5a, Cdkn1a, Map2k1, Jun, Hbegf, Egf, Eif4ebp1, Crk, Prkca, Cdkn1b, Camk2a, Mtor, Hras, Cblc, Pak4, Nck1, Map2k7, Mapk1, Ptk2, Abl1, Nrg2

Diagram labels: ERBB SIGNALING PATHWAY; Calcium signaling pathway; Pancreatic Cancer; Ca+2; IP3; Non-small cell lung cancer; (EGFR); Proliferation; Survival; (HER2/ Neu); Angiogenesis; Adhesion; MAPK signaling pathway; Migration / Invasion; mTor signaling pathway; Differentiation; PIP3; Glioma; Cell cycle; Endometrial cancer